RHEA:14937: all-trans-antheraxanthin + 2 reduced [2Fe-2S]-[ferredoxin] + O2 + 2 H(+) = all-trans-violaxanthin + 2 oxidized [2Fe-2S]-[ferredoxin] + H2O

Left side:
- all-trans-antheraxanthin [antheraxanthin]: CHEBI:27867; formula C40H56O3, charge 0; SMILES CC1=C(/C=C/C(C)=C/C=C/C(C)=C/C=C/C=C(C)/C=C/C=C(C)/C=C/[C@@]23O[C@]2(C)C[C@@H](O)CC3(C)C)C(C)(C)C[C@H](O)C1
- O2 [dioxygen]: CHEBI:15379; formula O2, charge 0; SMILES O=O
- 2 x reduced [2Fe-2S]-[ferredoxin]: GENERIC:10001; reactive part [2Fe-2S](1+) (CHEBI:33738)
- 2 x H(+) [hydron]: CHEBI:15378; formula H, charge 1; SMILES [H+]
Right side:
- all-trans-violaxanthin: CHEBI:35288; formula C40H56O4, charge 0; SMILES CC(/C=C/C=C(C)/C=C/[C@@]12O[C@]1(C)C[C@@H](O)CC2(C)C)=C\C=C\C=C(C)\C=C\C=C(C)\C=C\[C@@]12O[C@]1(C)C[C@@H](O)CC2(C)C
- H2O [water]: CHEBI:15377; formula H2O, charge 0; SMILES O
- 2 x oxidized [2Fe-2S]-[ferredoxin]: GENERIC:10000; reactive part [2Fe-2S](2+) (CHEBI:33737)
Reaction SMILES (left to right): CC1=C(/C=C/C(C)=C/C=C/C(C)=C/C=C/C=C(C)/C=C/C=C(C)/C=C/[C@@]23O[C@]2(C)C[C@@H](O)CC3(C)C)C(C)(C)C[C@H](O)C1.S1[Fe]S[Fe+]1.S1[Fe]S[Fe+]1.O=O.[H+].[H+]>>CC(/C=C/C=C(C)/C=C/[C@@]12O[C@]1(C)C[C@@H](O)CC2(C)C)=C\C=C\C=C(C)\C=C\C=C(C)\C=C\[C@@]12O[C@]1(C)C[C@@H](O)CC2(C)C.S1[Fe+]S[Fe+]1.S1[Fe+]S[Fe+]1.[H]O[H]
Status: approved, chemically balanced.
Gene Ontology function: GO:0052662 zeaxanthin epoxidase activity
Cross-references: MetaCyc RXN-7979; KEGG R06947
Comment: RHEA:14937 part of RHEA:32443

Enzymes curated in Swiss-Prot (1 proteins, 1 organisms):
- Capsicum annuum (Capsicum pepper): Zeaxanthin epoxidase, chloroplastic (Q96375; physiological direction left-to-right; experimental; PMID:8910532)

Literature: PMID:9624110, PMID:11506368, PMID:11058750, PMID:10890531, PMID:12844265, PMID:8521963
